Acot12, acyl-CoA thioesterase 12 (Mus musculus)
===============================================

Lipid-related gene in the LIPID MAPS Proteome Database (LMP002205). Gene ID 74156. UniProt Q9DBK0.

Synonyms: 1300004O04Rik; 4930449F15Rik; AV027244; Cach; mCACH-1
Map Location: 13 C3 13
Similarity: Contains START domain.
GO function: ATP binding (IDA); acetyl-CoA hydrolase activity (IDA); lipid binding (IEA)
GO process: acetyl-CoA metabolic process (IDA); fatty acid metabolic process (TAS)
GO component: cytosol (TAS)
Domains: HotDog domain; START-like domain; START_lipid-bd_dom; Thioesterase superfamily